UDP-N-acetyl-alpha-D-glucosamine biosynthesis in Staphylococcus aureus (strain MRSA252)

Class: Nucleotide-sugar biosynthesis

Sub-pathway: N-acetyl-alpha-D-glucosamine 1-phosphate from alpha-D-glucosamine 6-phosphate (route II)
Step 2 of 2: Bifunctional protein GlmU, gene glmU (SAR0500), UniProt Q6GJH2, EC 2.7.7.23, 2.3.1.157
  alpha-D-glucosamine 1-phosphate + acetyl-CoA = N-acetyl-alpha-D-glucosamine 1-phosphate + CoA + H(+) [RHEA:13725]
  N-acetyl-alpha-D-glucosamine 1-phosphate + UTP + H(+) = UDP-N-acetyl-alpha-D-glucosamine + diphosphate [RHEA:13509]
  Cofactors: Mg(2+)
  Location: Cytoplasm
  Evidence for the pathway: by sequence model

Sub-pathway: UDP-N-acetyl-alpha-D-glucosamine from N-acetyl-alpha-D-glucosamine 1-phosphate
Step 1 of 1: Bifunctional protein GlmU, gene glmU (SAR0500), UniProt Q6GJH2, EC 2.7.7.23, 2.3.1.157
  alpha-D-glucosamine 1-phosphate + acetyl-CoA = N-acetyl-alpha-D-glucosamine 1-phosphate + CoA + H(+) [RHEA:13725]
  N-acetyl-alpha-D-glucosamine 1-phosphate + UTP + H(+) = UDP-N-acetyl-alpha-D-glucosamine + diphosphate [RHEA:13509]
  Cofactors: Mg(2+)
  Location: Cytoplasm
  Function: Catalyzes the last two sequential reactions in the de novo biosynthetic pathway for UDP-N-acetylglucosamine (UDP-GlcNAc). The C-terminal domain catalyzes the transfer of acetyl group from acetyl coenzyme A to glucosamine-1-phosphate (GlcN-1-P) to produce N-acetylglucosamine-1-phosphate (GlcNAc-1-P), which is converted into UDP-GlcNAc by the transfer of uridine 5-monophosphate (from uridine 5-triphosphate), a reaction catalyzed by the N-terminal domain.
  Evidence for the pathway: by sequence model
